MNXR118514: reaction in the MetaNetX namespace

Reaction: acetate (MNXM26) + indole (MNXM735090) + Acceptor (MNXM8975) = a reduced two electron carrier (MNXM36) + (indol-3-yl)acetate (MNXM383)
Not balanced or not checked.

The same reaction in each source database:
- MetaCyc RXN-1408: indole + acetate + an oxidized electron carrier = (indol-3-yl)acetate + a reduced two electron carrier
- ModelSEED rxn45779: Acetate + indol + Acceptor = Indoleacetate + Donor-H2
